Organism: Homo sapiens
Specific function: Component of the adaptor protein complex 2 (AP-2) (PubMed:12694563, PubMed:12952941, PubMed:14745134, PubMed:14985334, PubMed:15473838, PubMed:31104773). Adaptor protein complexes function in protein transport via transport vesicles in different membrane traffic pathways (PubMed:12694563, PubMed:12952941, PubMed:14745134, PubMed:14985334, PubMed:15473838, PubMed:31104773). Adaptor protein complexes are vesicle coat components and appear to be involved in cargo selection and vesicle formation (PubMed:12694563, PubMed:12952941, PubMed:14745134, PubMed:14985334, PubMed:15473838, PubMed:31104773). AP-2 is involved in clathrin-dependent endocytosis in which cargo proteins are incorporated into vesicles surrounded by clathrin (clathrin-coated vesicles, CCVs) which are destined for fusion with the early endosome (PubMed:12694563, PubMed:12952941, PubMed:14745134, PubMed:14985334, PubMed:15473838, PubMed:31104773). The clathrin lattice serves as a mechanical scaffold but is itself unable to bind directly to membrane components (PubMed:12694563, PubMed:12952941, PubMed:14745134, PubMed:14985334, PubMed:15473838, PubMed:31104773). Clathrin-associated adaptor protein (AP) complexes which can bind directly to both the clathrin lattice and to the lipid and protein components of membranes are considered to be the major clathrin adaptors contributing the CCV formation (PubMed:12694563, PubMed:12952941, PubMed:14745134, PubMed:14985334, PubMed:15473838, PubMed:31104773). AP-2 also serves as a cargo receptor to selectively sort the membrane proteins involved in receptor-mediated endocytosis (PubMed:16581796). AP-2 seems to play a role in the recycling of synaptic vesicle membranes from the presynaptic surface (PubMed:12694563, PubMed:12952941, PubMed:14745134, PubMed:14985334, PubMed:15473838, PubMed:31104773). AP-2 recognizes Y-X-X-[FILMV] (Y-X-X-Phi) and [ED]-X-X-X-L-[LI] endocytosis signal motifs within the cytosolic tails of transmembrane cargo molecules (By similarity). AP-2 may also play a role in maintaining normal post-endocytic trafficking through the ARF6-regulated, non-clathrin pathway (PubMed:19033387). During long-term potentiation in hippocampal neurons, AP-2 is responsible for the endocytosis of ADAM10 (PubMed:23676497). The AP-2 mu subunit binds to transmembrane cargo proteins; it recognizes the Y-X-X-Phi motifs (By similarity). The surface region interacting with to the Y-X-X-Phi motif is inaccessible in cytosolic AP-2, but becomes accessible through a conformational change following phosphorylation of AP-2 mu subunit at Thr-156 in membrane-associated AP-2 (PubMed:11877457). The membrane-specific phosphorylation event appears to involve assembled clathrin which activates the AP-2 mu kinase AAK1 (PubMed:11877457). Plays a role in endocytosis of frizzled family members upon Wnt signaling (By similarity).
Domains: Adap_comp_sub (PF00928), Clat_adaptor_s (PF01217)

## Pathways
Endocrine and other factor-regulated calcium reabsorption (map04961); Endocytosis (map04144); Huntington disease (map05016); Synaptic vesicle cycle (map04721)

## Associated metabolites
Phosphatidylinositol 3,4,5-trisphosphate

## Gene Ontology
Biological process: cellular protein-containing complex assembly; vesicle-mediated transport; ephrin receptor signaling pathway; membrane organization; intracellular protein transport; antigen processing and presentation of exogenous peptide antigen via MHC class II; low-density lipoprotein particle clearance; Wnt signaling pathway, planar cell polarity pathway; negative regulation of protein localization to plasma membrane; endocytosis; receptor internalization; vesicle budding from membrane; regulation of vesicle size; regulation of defense response to virus by virus; low-density lipoprotein particle receptor catabolic process; clathrin-dependent endocytosis
Cellular component: endolysosome membrane; clathrin-coated endocytic vesicle; clathrin-coated endocytic vesicle membrane; lysosomal membrane; intracellular membrane-bounded organelle; cytoplasmic vesicle; plasma membrane; coated pit; extracellular vesicular exosome; endocytic vesicle membrane; cytosol; AP-2 adaptor complex
Molecular function: signal sequence binding; clathrin adaptor activity; lipid binding; ion channel binding; low-density lipoprotein particle receptor binding

## References
PMID 15489334, PMID 18691976, PMID 16641997, PMID 7788527, PMID 12032142, PMID 17643423, PMID 23186163, PMID 21269460, PMID 24275569, PMID 25944712, PMID 10910768, PMID 11877457, PMID 14745134, PMID 12952941, PMID 15473838, PMID 14985334, PMID 16581796, PMID 19419997, PMID 23676497, PMID 23529131, PMID 33436498, PMID 11583591, PMID 31104773

Protein: AP-2 complex subunit mu (gene AP2M1, UniProt Q96CW1, HMDBP14128); also called AP-2 mu chain, Adaptin-mu2, Adaptor protein complex AP-2 subunit mu, Adaptor-related protein complex 2 subunit mu, Clathrin assembly protein complex 2 mu medium chain, Clathrin coat assembly protein AP50, Clathrin coat-associated protein AP50, HA2 50 kDa subunit, Plasma membrane adaptor AP-2 50 kDa protein